Pathway: pyruvate fermentation to lactate
Organism: Plasmodium falciparum (isolate CDC / Honduras)

Class: Fermentation

Sub-pathway: (S)-lactate from pyruvate
Step 1 of 1: L-lactate dehydrogenase, UniProt Q27743, EC 1.1.1.27
  (S)-lactate + NAD(+) = pyruvate + NADH + H(+) [RHEA:23444]
